# IG_Unknown_function;Unknown_function
Organism: Homo sapiens
Source: Surfaceome, subclasses

Members (11):
F11R, KIRREL1, KIRREL2, KIRREL3, MILR1, SNHG28, TIGIT, VSIG1, VSIG2, VSIG8, VSTM1